A KEGG ortholog group

Diseases
- Retinitis pigmentosa (H00527)

Functional classification
- KEGG Orthology (KO) > Brite Hierarchies > Protein families: signaling and cellular processes > Domain-containing proteins not elsewhere classified
- Domain-containing proteins not elsewhere classified > Von Willebrand domain-containing proteins > VWA domain-containing proteins

The ortholog described above: von Willebrand factor A domain-containing protein 8
KEGG ortholog K24512
Symbol: VWA8

Genes in model organisms
- Homo sapiens (human): VWA8
- Mus musculus (house mouse): Vwa8
- Drosophila melanogaster (fruit fly): c12.2
- Caenorhabditis elegans (nematode): vwa-8
- Rattus norvegicus (rat): Vwa8
- Danio rerio (zebrafish): vwa8

References
- Niwa H et al. A newly isolated Pex7-binding, atypical PTS2 protein P7BP2 is a novel dynein-type AAA+ protein. J Biochem 164:437-447 (2018) doi:10.1093/jb/mvy073
